SORL1 (sortilin-related receptor, L(DLR class) A repeats containing)
Signalling relations curated in SPIKE. Organism: Homo sapiens.

- Upstream: MYC inhibits (-) SORL1 by transcription regulation. MYC putative target genes [Zeller 2006, PMID 17093053]
- Interacts with: GGA2 (Y2H) [PMID 11821067]; GGA1 (Y2H) [PMID 11821067]; CFTR (Y2H) [PMID 17145710]